Phospholipid metabolism in Rhodopseudomonas palustris (strain HaA2)

Class: Lipid metabolism

Member: Phosphate acyltransferase, gene plsX (RPB_2649), UniProt Q2IWQ9, EC 2.3.1.274
  a fatty acyl-[ACP] + phosphate = an acyl phosphate + holo-[ACP] [RHEA:42292]
  Location: Cytoplasm
  Function: Catalyzes the reversible formation of acyl-phosphate (acyl-PO(4)) from acyl-[acyl-carrier-protein] (acyl-ACP). This enzyme utilizes acyl-ACP as fatty acyl donor, but not acyl-CoA.
  Evidence for the pathway: by sequence model
Member: Glycerol-3-phosphate acyltransferase, gene plsY (RPB_2422), UniProt Q2IXD3, EC 2.3.1.275
  an acyl phosphate + sn-glycerol 3-phosphate = a 1-acyl-sn-glycero-3-phosphate + phosphate [RHEA:34075]
  Location: Cell inner membrane; Multi-pass membrane protein
  Function: Catalyzes the transfer of an acyl group from acyl-phosphate (acyl-PO(4)) to glycerol-3-phosphate (G3P) to form lysophosphatidic acid (LPA). This enzyme utilizes acyl-phosphate as fatty acyl donor, but not acyl-CoA or acyl-ACP.
  Evidence for the pathway: by sequence model
